Ptpn2 (MGI:MGI:97806)
GO-CAM causal activity model. Organism: Mus musculus.

Annotated activities:
- Ptpn2 has STAT family protein binding; input Stat3 [physical interaction: PMID 26026268]
- Ptpn2 acts causally upstream of or within negative regulation of transcription by RNA polymerase II (input Stat3) [physical interaction: PMID 26026268]
- Ptpn2 acts causally upstream of or within protein dephosphorylation [mutant phenotype: PMID 15632081]
- Ptpn2 acts causally upstream of or within insulin receptor signaling pathway [mutant phenotype: PMID 15632081]
- Ptpn2 has protein binding; input Fam220a [physical interaction: PMID 26026268]
Other statements:
- Ptpn2 (located in nucleus) [direct assay: PMID 26026268]